Enzyme class EC 3.2.-.-: Hydrolases > Glycosylases

Members:

- EC 3.2.1.-: Glycosidases, i.e. enzymes hydrolyzing O- and S-glycosyl compounds
- EC 3.2.2.-: Hydrolyzing N-glycosyl compounds
- EC 3.2.3.-: Hydrolyzing S-glycosyl compounds
